Chorismate biosynthesis in Xanthomonas oryzae pv. oryzae (strain MAFF 311018)

Class: Metabolic intermediate biosynthesis

Sub-pathway: chorismate from D-erythrose 4-phosphate and phosphoenolpyruvate
Step 2 of 7: 3-dehydroquinate synthase, gene aroB (XOO1143), UniProt Q2P6C9, EC 4.2.3.4
  7-phospho-2-dehydro-3-deoxy-D-arabino-heptonate = 3-dehydroquinate + phosphate [RHEA:21968]
  Cofactors: Co(2+), Zn(2+), NAD(+)
  Location: Cytoplasm
  Evidence for the pathway: by sequence model
Step 3 of 7: 3-dehydroquinate dehydratase, gene aroQ (XOO0523), UniProt Q2P849, EC 4.2.1.10
  3-dehydroquinate = 3-dehydroshikimate + H2O [RHEA:21096]
  Evidence for the pathway: by sequence model
Step 4 of 7: Shikimate dehydrogenase (NADP(+)), gene aroE (XOO0372), UniProt Q2P8K0, EC 1.1.1.25
  shikimate + NADP(+) = 3-dehydroshikimate + NADPH + H(+) [RHEA:17737]
  Evidence for the pathway: by sequence model
Step 5 of 7: Shikimate kinase, gene aroK (XOO1144), UniProt Q2P6C8, EC 2.7.1.71
  shikimate + ATP = 3-phosphoshikimate + ADP + H(+) [RHEA:13121]
  Cofactors: Mg(2+)
  Location: Cytoplasm
  Function: Catalyzes the specific phosphorylation of the 3-hydroxyl group of shikimic acid using ATP as a cosubstrate.
  Evidence for the pathway: by sequence model
Step 6 of 7: 3-phosphoshikimate 1-carboxyvinyltransferase, gene aroA (XOO2266), UniProt Q2P356, EC 2.5.1.19
  3-phosphoshikimate + phosphoenolpyruvate => 5-O-(1-carboxyvinyl)-3-phosphoshikimate + phosphate [RHEA:21256]
  Location: Cytoplasm
  Function: Catalyzes the transfer of the enolpyruvyl moiety of phosphoenolpyruvate (PEP) to the 5-hydroxyl of shikimate-3-phosphate (S3P) to produce enolpyruvyl shikimate-3-phosphate and inorganic phosphate.
  Evidence for the pathway: by sequence model
Step 7 of 7: Chorismate synthase, gene aroC (XOO3089), UniProt Q2P0T3, EC 4.2.3.5
  5-O-(1-carboxyvinyl)-3-phosphoshikimate = chorismate + phosphate [RHEA:21020]
  Cofactors: FMNH2
  Function: Catalyzes the anti-1,4-elimination of the C-3 phosphate and the C-6 proR hydrogen from 5-enolpyruvylshikimate-3-phosphate (EPSP) to yield chorismate, which is the branch point compound that serves as the starting substrate for the three terminal pathways of aromatic amino acid biosynthesis. This reaction introduces a second double bond into the aromatic ring system.
  Evidence for the pathway: by sequence model
